1-carboxy-3-chloro-4,5-dihydroxycyclohexa-2,6-diene (cpd22893) in ModelSEED biochemistry

formula C7H6ClO4, charge -1, mass 190.0; SMILES O=C([O-])C1=C[C@H](O)[C@H](O)C(Cl)=C1; InChIKey GNYUNLRRAAQENB-NTSWFWBYSA-M

Synonyms: (3S,4S)-5-chloro-3,4-dihydroxycyclohexa-1,5-diene-1-carboxylate; 3-chlorobenzoate-cis-4,5-diol; 5-chlorobenzoate-cis-3,4-diol

MetaCyc CPD-11220

Formed in:
- O2 + 3-chlorobenzoate + Donor-H2 <=> Acceptor + 1-carboxy-3-chloro-4,5-dihydroxycyclohexa-2,6-diene (rxn20895, EC 1.14.12.-)
- NADH + H+ + 5-chloro-3,4-dihydroxybenzoate => NAD + 1-carboxy-3-chloro-4,5-dihydroxycyclohexa-2,6-diene (rxn20897)